MNXR163304: Dagpf160182r

Reaction: Diacylglycerol(plasmodium,C16:0,C18:2) (MNXM1092766) [side 1] = Diacylglycerol(plasmodium,C16:0,C18:2) (MNXM1092766) [side 2]
Mass and charge balanced. Transport between compartments.
Compounds:
- Diacylglycerol(plasmodium,C16:0,C18:2) (MNXM1092766; biggM:dag_pf_16_0_18_2)

The same reaction in each source database:
- BiGG dag_pf_16_0_18_2_tr (Dagpf160182r): Diacylglycerol(plasmodium,C16:0,C18:2) [cytosol] = Diacylglycerol(plasmodium,C16:0,C18:2) [endoplasmic reticulum]
- BiGG dag_pf_16_0_18_2tg (Dagpf160182tg): Diacylglycerol(plasmodium,C16:0,C18:2) [Golgi] = Diacylglycerol(plasmodium,C16:0,C18:2) [cytosol]
